# RFX5 (regulatory factor X5)

Organism: Homo sapiens
Source: HTRIdb
Content: experimentally verified transcription factor binding to human genes, grouped by technique and paper

Chromatin Immunoprecipitation, PMID 14678199 (2):
HLA-E, HLA-F

Chromatin Immunoprecipitation, PMID 16464847 (1):
COL1A2

Electrophoretic Mobility Shift Assay, PMID 12444129 (1):
CR2
